Type: protein
Organism: Homo sapiens

Curated causal relations that act on it:
- LYN (Tyrosine-protein kinase Lyn) up-regulates the activity of [this protein] by phosphorylation at Tyr107 (GNSAEEYyENVPCKA), Tyr86 (TYSEELCyTLINHRV), Tyr106 (SGNSAEEyYENVPCK), Tyr128 (LGGTETEySLLHMPS), Tyr80 (QDNVDQTySEELCYT).
  Evidence (PMID 31362927; in vitro): Herein, we demonstrate phosphorylation of HGAL by Syk and Lyn kinases at tyrosines Y80, Y86, Y106Y107, Y128, and Y148. Y148 (in black) was already phosphorylated before the addition of kinases. We demonstrate that Grb2 facilitates HGAL and Syk binding following BCR stimulation but does not affect the HGAL-mediated increase in Syk kinase activity. Previous studies showed that Grb2 inhibits BCR signaling by decreasing the activation of Syk by Lyn.11 Thus, while HGAL and Grb2 oppositely affect Syk kinase activity, this is not due to direct Grb2 effects on HGAL-mediated Syk kinase activation.
- SYK (Tyrosine-protein kinase SYK) up-regulates the activity of [this protein] by phosphorylation at Tyr106 (SGNSAEEyYENVPCK), Tyr86 (TYSEELCyTLINHRV), Tyr80 (QDNVDQTySEELCYT), Tyr128 (LGGTETEySLLHMPS), Tyr107 (GNSAEEYyENVPCKA).
  Evidence (PMID 31362927; in vitro): Herein, we demonstrate phosphorylation of HGAL by Syk and Lyn kinases at tyrosines Y80, Y86, Y106Y107, Y128, and Y148. Y148 (in black) was already phosphorylated before the addition of kinases. We demonstrate that Grb2 facilitates HGAL and Syk binding following BCR stimulation but does not affect the HGAL-mediated increase in Syk kinase activity. Previous studies showed that Grb2 inhibits BCR signaling by decreasing the activation of Syk by Lyn.11 Thus, while HGAL and Grb2 oppositely affect Syk kinase activity, this is not due to direct Grb2 effects on HGAL-mediated Syk kinase activation.

Regulated entity: GCSAM
Identifier: Q8N6F7
Protein name: Germinal center-associated signaling and motility protein